Automatic matches of the figure's words to Homo sapiens gene names (unchecked): TXNIP, GSDMD, IL1B

Caption: Canonical and non-canonical signaling pathways to activate inflammasomes. Canonical signaling pathway to activate inflammasomes is mediated by two signaling steps. The priming step involves PAMPs or DAMPs binding to TLRs to initiate NF- κB signaling pathway, which promotes pro-IL-1β and pro-IL-18 production. Then endogenous danger signals activate inflammasome assembly and caspase-1 in the second step. Active caspase-1 cleaves GSDMD into GSDMD-NT; cut pro-IL-1β and pro-IL-18 into mature IL-1β and IL-18. The GSDMD breaks a pore on the cell membrane to help IL-1β and IL-18 secretion. There are three main mechanisms involved in inflammasome activation. Extracellular ATP binds to the P2X7 receptor and causes potassium efflux and NLRP3 activation. Uric acid and amyloid are endocytosed in a lysosome-dependent manner, promoting lysosome rupture and cathepsin B release and resultant inflammasome assembly. TXNIP and mtDNA accumulation in a ROS-dependent manner activates inflammasomes. However, in the non-canonical signaling pathway, intracellular LPS or toxin initiates caspase-11, promoting inflammasomes assembly and caspase-1 activation. Then both active caspase-11 and caspase-1 cleave GSDMD into GSDMD-NT, leading to cascaded reactions similar to the canonical signaling pathway.
Paper: Inflammasomes and Pyroptosis of Liver Cells in Liver Fibrosis. Can Gan, et al. Front Immunol. 2022;13:896473. PMC9189314, F2
Pathway figure: Inflammasomes and Pyroptosis of Liver Cells in Liver Fibrosis
